MNXR182234: zeaxanthin epoxidase

Reaction: 2 NADH (MNXM10) + all-trans-zeaxanthin (MNXM1364630) + 2 H(+) (MNXM1) + 2 O2 (MNXM735438) = all-trans-violaxanthin (MNXM738452) + 2 NAD(+) (MNXM8) + 2 H2O (WATER)
Mass and charge balanced.
Compounds:
- NADH (MNXM10; chebi:57945), C21H27N7O14P2, charge -2, SMILES NC(=O)C1=CN([C@@H]2O[C@H](COP(=O)([O-])OP(=O)([O-])OC[C@H]3O[C@@H](N4C=NC5=C4N=CN=C5N)[C@H](O)[C@@H]3O)[C@@H](O)[C@H]2O)C=CC1
- all-trans-zeaxanthin (MNXM1364630; chebi:27547), C40H56O2, charge 0, SMILES CC1=C(/C=C/C(C)=C/C=C/C(C)=C/C=C/C=C(C)/C=C/C=C(C)/C=C/C2=C(C)C[C@@H](O)CC2(C)C)C(C)(C)C[C@H](O)C1
- H(+) (MNXM1; mnx:PROTON), H, charge 1, SMILES [H+]
- O2 (MNXM735438; chebi:15379), O2, charge 0, SMILES O=O
- all-trans-violaxanthin (MNXM738452; chebi:35288), C40H56O4, charge 0, SMILES CC(/C=C/C=C(C)/C=C/[C@@]12O[C@]1(C)C[C@@H](O)CC2(C)C)=C\C=C\C=C(C)\C=C\C=C(C)\C=C\[C@@]12O[C@]1(C)C[C@@H](O)CC2(C)C
- NAD(+) (MNXM8; chebi:57540), C21H26N7O14P2, charge -1, SMILES NC(=O)C1=CC=C[N+]([C@@H]2O[C@H](COP(=O)([O-])OP(=O)([O-])OC[C@H]3O[C@@H](N4C=NC5=C4N=CN=C5N)[C@H](O)[C@@H]3O)[C@@H](O)[C@H]2O)=C1
- H2O (WATER; mnx:WATER), H2O, charge 0, SMILES [H]O[H]
EC numbers: 1.14.13.90 (Transferred entry: 1.14.15.21)

The same reaction in each source database:
- ModelSEED rxn37187 (zeaxanthin epoxidase; RXN-13193.c.metaexp.NAD_NADH): 2 NADH + 2 O2 + 2 H+ + Zeaxanthin = 2 H2O + 2 NAD + Violaxanthin
